Caption: Viniferin biosynthesis pathway
Paper: Viniferin and its derivatives: a comprehensive review of structural variations and promising pharmacological applications in disease prevention and therapeutic development. Ahmed M. El-Dessouki, et al. Naunyn Schmiedebergs Arch Pharmacol. 2025 Nov 29;399(5). PMC13053555, F1
Pathway figure: Viniferin and its derivatives: a comprehensive review of structural variations and promising pharmacological applications in disease prevention and therapeutic development
